hypothetical protein (PA3804)

Organism: Pseudomonas aeruginosa PAO1
Location: Unknown
General function: DNA-templated transcription, initiation, regulation of transcription, DNA-templated
Specific function: sigma factor activity, sequence-specific DNA binding, DNA binding, sequence-specific DNA binding transcription factor activity

Gene Ontology
Function: sigma factor activity; sequence-specific DNA binding; DNA binding; sequence-specific DNA binding transcription factor activity
Process: DNA-templated transcription, initiation; regulation of transcription, DNA-templated